dgk-5, Protein DGK-5 (Caenorhabditis elegans)
=============================================

Lipid-related gene in the LIPID MAPS Proteome Database (LMP007851). Gene ID 174068. UniProt Q10024.

Synonyms: CELE_K06A1.6
Alternate names: Protein DGK-5
EC Number: 2.7.1.107
Catalytic Activity: ATP + 1,2-diacyl-sn-glycerol = ADP + 1,2- diacyl-sn-glycerol 3-phosphate.
Similarity: Belongs to the eukaryotic diacylglycerol kinase family. {ECO:0000305}.
Similarity: Contains 1 DAGKc domain. {ECO:0000255 PROSITE- ProRule:PRU00783}.
KEGG pathways: Glycerolipid metabolism; Glycerophospholipid metabolism; Metabolic pathways; Phosphatidylinositol signaling system
GO function: ATP binding (IEA); diacylglycerol kinase activity (IEA); NAD+ kinase activity (IEA)
GO process: intracellular signal transduction (IEA); protein kinase C-activating G-protein coupled receptor signaling pathway (IEA)
Domains: ATP-NAD kinase-like domain; Diacylglycerol kinase, accessory domain; Diacylglycerol kinase, catalytic domain; Protein kinase C-like, phorbol ester/diacylglycerol-binding domain